Organism: Arabidopsis thaliana
EC: 2.3.1.30

Reactions catalysed
L-Serine + Acetyl-CoA => Coenzyme A + O-Acetylserine

Enzyme or complex: Serine acetyltransferase 5 cytosolic (SAT5, UniProt Q42538)